[tRNA(Ile2)]-cytidine34 (cpd20969) in ModelSEED biochemistry

formula C19H26N3O20P3R2, charge -4

KEGG C19722

Consumed in:
- ATP + L-Lysine + [tRNA(Ile2)]-cytidine34 <=> H2O + PPi + AMP + [tRNA(Ile2)]-lysidine34 (rxn16439, EC 6.3.4.19)
- H2O + ATP + Agmatine + [tRNA(Ile2)]-cytidine34 <=> 2 Phosphate + AMP + 2 H+ + [tRNA(Ile2)]-2-agmatinylcytidine34 (rxn40281, EC 6.3.4.22)